Curated chemical-gene interactions, Comparative Toxicogenomics Database (part 7 of 8)
Organism: Rattus norvegicus

- [the compound affects creatinine metabolic process] which results in increased abundance of Creatinine, in Serum (PMID 35510228)
- Quercetin inhibits the reaction [[the compound affects creatinine metabolic process] which results in increased abundance of Creatinine], in Serum (PMID 35510228)
- the compound affects dendritic spine development, in CA3 Region, Hippocampal, Neurons (PMID 25295592)
- [the compound affects dendritic spine development] which results in decreased expression of BDNF mRNA, in CA3 Region, Hippocampal, Neurons (PMID 25295592)
- Acetylcysteine inhibits the reaction [the compound results in decreased detection of hypoxia], in Ovary, Granulosa Cells, Cells, Cultured (PMID 31160972)
- the compound results in decreased detection of hypoxia, in Ovary, Granulosa Cells, Cells, Cultured (PMID 31160972)
- Acetylcysteine inhibits the reaction [the compound results in decreased detection of oxidative stress], in Ovary, Granulosa Cells, Cells, Cultured (PMID 31160972)
- [the compound co-treated with Dibutyl Phthalate co-treated with bisphenol A] affects detection of oxidative stress, in Kidney (PMID 34793900)
- [[the compound co-treated with Dibutyl Phthalate co-treated with bisphenol A] affects detection of oxidative stress] which results in increased abundance of Malondialdehyde, in Kidney (PMID 34793900)
- [the compound co-treated with Dibutyl Phthalate co-treated with bisphenol A] results in increased detection of oxidative stress, in Thymus Gland (PMID 34793900)
- the compound results in decreased detection of oxidative stress, in Ovary, Granulosa Cells, Cells, Cultured (PMID 31160972)
- the compound results in increased detection of oxidative stress, in Testis (PMID 21976414)
- the compound results in increased detection of oxidative stress, in Thymus Gland (PMID 34793900)
- the compound results in increased detection of oxidative stress, in Kidney (PMID 34793900)
- the compound results in increased detection of oxidative stress, in Kidney, Mitochondria (PMID 35510228)
- the compound results in increased detection of oxidative stress, in Liver (PMID 28065941)
- [the compound results in increased detection of oxidative stress] which results in decreased abundance of Glutathione, in Kidney, Mitochondria (PMID 35510228)
- [the compound results in increased detection of oxidative stress] which results in decreased glutathione peroxidase activity, in Liver (PMID 28065941)
- [the compound results in increased detection of oxidative stress] which results in decreased superoxide dismutase activity, in Liver (PMID 28065941)
- [the compound results in increased detection of oxidative stress] which results in increased abundance of Malondialdehyde, in Kidney (PMID 34793900)
- [the compound results in increased detection of oxidative stress] which results in increased abundance of Malondialdehyde, in Kidney, Mitochondria (PMID 35510228)
- [the compound results in increased detection of oxidative stress] which results in increased abundance of Malondialdehyde, in Liver (PMID 28065941)
- [the compound results in increased detection of oxidative stress] which results in increased abundance of Reactive Oxygen Species, in Kidney, Mitochondria (PMID 35510228)
- [the compound results in increased detection of oxidative stress] which results in increased abundance of Reactive Oxygen Species, in Liver (PMID 28065941)
- Quercetin inhibits the reaction [[the compound results in increased detection of oxidative stress] which results in decreased abundance of Glutathione], in Kidney, Mitochondria (PMID 35510228)
- Quercetin inhibits the reaction [[the compound results in increased detection of oxidative stress] which results in increased abundance of Malondialdehyde], in Kidney, Mitochondria (PMID 35510228)
- Quercetin inhibits the reaction [[the compound results in increased detection of oxidative stress] which results in increased abundance of Reactive Oxygen Species], in Kidney, Mitochondria (PMID 35510228)
- Selenium deficiency promotes the reaction [the compound results in increased detection of oxidative stress], in Testis (PMID 21976414)
- Vitamin E inhibits the reaction [[the compound results in increased detection of oxidative stress] which results in increased abundance of Malondialdehyde], in Kidney, Mitochondria (PMID 35510228)
- Vitamin E inhibits the reaction [[the compound results in increased detection of oxidative stress] which results in increased abundance of Reactive Oxygen Species], in Kidney, Mitochondria (PMID 35510228)
- [diisobutyl phthalate co-treated with Dibutyl Phthalate co-treated with butylbenzyl phthalate co-treated with the compound co-treated with diisononyl phthalate] affects developmental process involved in reproduction (PMID 37788136)
- the compound results in increased DNA methylation on cytosine, in Pancreas (PMID 25280772)
- the compound affects drinking behavior (PMID 31979393)
- [the compound co-treated with bisphenol A co-treated with the compound] affects drinking behavior (PMID 31979393)
- the compound results in decreased embryonic brain development, in Hippocampus (PMID 25068794)
- the compound inhibits the reaction [[Thapsigargin affects endoplasmic reticulum calcium ion homeostasis] which results in increased export of Calcium], in Pancreas, Cell Line, Tumor, Intracellular Space (PMID 25418486)
- [the compound co-treated with Diethylnitrosamine] results in decreased establishment of cell polarity, in Lung, Epithelial Cells (PMID 36608567)
- the compound results in decreased establishment of Sertoli cell barrier, in Testis (PMID 30320191)
- the compound affects estrogen metabolic process, in Serum (PMID 33309551)
- [the compound affects estrogen metabolic process] which results in decreased abundance of Estradiol, in Serum (PMID 33309551)
- the compound affects estrous cycle, in Uterus (PMID 36435455)
- the compound affects estrous cycle, in Ovary (PMID 32209209, 37560165)
- the compound affects estrous cycle (PMID 30186573)
- [the compound co-treated with bisphenol A] affects exploration behavior (PMID 38152552)
- the compound affects fat cell differentiation, in Gonads, Adipose Tissue, White (PMID 21673306)
- [the compound co-treated with Dietary Fats] results in increased fat cell differentiation, in Body Regions (PMID 26188368)
- the compound results in decreased fat cell differentiation, in Body Regions (PMID 26188368)
- the compound affects feeding behavior (PMID 30078309, 31979393)
- [the compound co-treated with bisphenol A co-treated with the compound] affects feeding behavior (PMID 31979393)
- Baclofen inhibits the reaction [[the compound affects gamma-aminobutyric acid metabolic process] which results in decreased abundance of gamma-Aminobutyric Acid], in Hypothalamus (PMID 29774754)
- the compound affects gamma-aminobutyric acid metabolic process, in Hypothalamus (PMID 29774754)
- [the compound affects gamma-aminobutyric acid metabolic process] which results in decreased abundance of gamma-Aminobutyric Acid, in Hypothalamus (PMID 29774754)
- Muscimol inhibits the reaction [[the compound affects gamma-aminobutyric acid metabolic process] which results in decreased abundance of gamma-Aminobutyric Acid], in Hypothalamus (PMID 29774754)
- [diisobutyl phthalate co-treated with Dibutyl Phthalate co-treated with butylbenzyl phthalate co-treated with the compound co-treated with diisononyl phthalate] affects germ cell development, in Embryo, Mammalian, Testis (PMID 37788136)
- the compound results in decreased glucose catabolic process, in Liver (PMID 30597186)
- [the compound results in decreased glucose catabolic process] which results in decreased oxidation of Glucose, in Liver (PMID 30597186)
- [the compound affects glucose homeostasis] which results in increased abundance of Glucose, in Blood (PMID 30565266)
- the compound results in increased glutamate-cysteine ligase activity, in Brain, Hippocampus (PMID 30523571)
- Curcumin inhibits the reaction [the compound results in decreased glutathione biosynthetic process], in Testis (PMID 26361869)
- the compound results in decreased glutathione biosynthetic process, in Testis (PMID 26361869, 26854921)
- the compound results in decreased glutathione biosynthetic process, in Pancreas, Cell Line (PMID 28115068)
- Ethanol promotes the reaction [the compound results in decreased glutathione biosynthetic process], in Pancreas, Cell Line (PMID 28115068)
- Grape Seed Extract inhibits the reaction [the compound results in decreased glutathione biosynthetic process], in Testis (PMID 26854921)
- PQQ Cofactor inhibits the reaction [the compound results in decreased glutathione biosynthetic process], in Pancreas, Cell Line (PMID 28115068)
- Resveratrol inhibits the reaction [the compound results in decreased glutathione biosynthetic process], in Testis (PMID 26361869)
- 4,6-dimorpholino-N-(4-nitrophenyl)-1,3,5-triazin-2-amine inhibits the reaction [the compound results in increased glutathione metabolic process], in Hepatocytes, Cell Line (PMID 35460826)
- 4,6-dimorpholino-N-(4-nitrophenyl)-1,3,5-triazin-2-amine inhibits the reaction [[the compound results in increased glutathione metabolic process] which results in decreased abundance of Glutathione], in Hepatocytes, Cell Line (PMID 35460826)
- the compound affects glutathione metabolic process, in Testis (PMID 25882133)
- [the compound affects glutathione metabolic process] which results in decreased abundance of Glutathione, in Testis (PMID 25882133)
- the compound results in increased glutathione metabolic process, in Hepatocytes, Cell Line (PMID 35460826)
- [the compound results in increased glutathione metabolic process] which results in decreased abundance of Glutathione, in Hepatocytes, Cell Line (PMID 35460826)
- Quercetin inhibits the reaction [[the compound affects glutathione metabolic process] which results in decreased abundance of Glutathione], in Testis (PMID 25882133)
- Verapamil inhibits the reaction [the compound results in increased glutathione metabolic process], in Hepatocytes, Cell Line (PMID 35460826)
- Verapamil inhibits the reaction [[the compound results in increased glutathione metabolic process] which results in decreased abundance of Glutathione], in Hepatocytes, Cell Line (PMID 35460826)
- the compound results in decreased glutathione peroxidase activity, in Testis (PMID 29328408)
- Genistein inhibits the reaction [the compound results in decreased glutathione peroxidase activity], in Testis (PMID 29328408)
- [the compound affects glycogen metabolic process] which results in decreased abundance of Glycogen, in Liver (PMID 30565266)
- the compound affects glycoprotein metabolic process, in Serum (PMID 33309551)
- [the compound affects glycoprotein metabolic process] which results in increased abundance of Anti-Mullerian Hormone, in Serum (PMID 33309551)
- the compound affects grooming behavior, in Brain (PMID 35254616)
- the compound affects halogen metabolic process, in Urine (PMID 28054989)
- [the compound affects halogen metabolic process] which results in decreased abundance of Iodine, in Urine (PMID 28054989)
- the compound results in decreased hepatocyte proliferation, in Hepatocytes (PMID 28065941)
- the compound results in increased hepatocyte proliferation, in Hepatocytes (PMID 25683344)
- the compound results in increased inflammatory response, in Kidney (PMID 35510228)
- Quercetin inhibits the reaction [the compound results in increased inflammatory response], in Kidney (PMID 35510228)
- [the compound co-treated with procymidone] results in increased initiation of primordial ovarian follicle growth, in Ovary (PMID 34051340)
- the compound results in decreased initiation of primordial ovarian follicle growth, in Ovary (PMID 39265699)
- 4,6-dimorpholino-N-(4-nitrophenyl)-1,3,5-triazin-2-amine inhibits the reaction [the compound results in decreased insulin receptor signaling pathway via phosphatidylinositol 3-kinase], in Hepatocytes, Cell Line (PMID 35460826)
- the compound results in decreased insulin receptor signaling pathway via phosphatidylinositol 3-kinase, in Liver (PMID 35460826)
- the compound results in decreased insulin receptor signaling pathway via phosphatidylinositol 3-kinase, in Hepatocytes, Cell Line (PMID 35460826)
- Verapamil inhibits the reaction [the compound results in decreased insulin receptor signaling pathway via phosphatidylinositol 3-kinase], in Liver (PMID 35460826)
- Verapamil inhibits the reaction [the compound results in decreased insulin receptor signaling pathway via phosphatidylinositol 3-kinase], in Hepatocytes, Cell Line (PMID 35460826)
- Curcumin inhibits the reaction [the compound results in decreased lactate dehydrogenase activity], in Testis (PMID 26361869)
- the compound results in decreased lactate dehydrogenase activity, in Testis (PMID 26361869)
- Resveratrol inhibits the reaction [the compound results in decreased lactate dehydrogenase activity], in Testis (PMID 26361869)
- [the compound co-treated with bisphenol A co-treated with the compound] results in increased L-aspartate:2-oxoglutarate aminotransferase activity, in Serum (PMID 31979393)
- the compound results in decreased L-aspartate:2-oxoglutarate aminotransferase activity, in Serum (PMID 31979393)
- the compound results in increased L-aspartate:2-oxoglutarate aminotransferase activity, in Serum (PMID 28025108)
- the compound inhibits the reaction [lead acetate results in decreased learning or memory], in Brain (PMID 30523571)
- the compound results in decreased learning or memory, in Brain (PMID 30523571)
- lead acetate inhibits the reaction [the compound results in decreased learning or memory], in Brain (PMID 30523571)
- the compound results in increased leukotriene D4 biosynthetic process, in Thyroid Gland (PMID 35810816)
- the compound results in decreased Leydig cell differentiation, in Testis (PMID 29325824)
- [Dibutyl Phthalate co-treated with bisphenol A co-treated with the compound] affects lipid catabolic process, in Pancreas (PMID 34097988)
- [[Dibutyl Phthalate co-treated with bisphenol A co-treated with the compound] affects lipid catabolic process] which results in increased abundance of Malondialdehyde, in Pancreas (PMID 34097988)
- the compound results in increased lipid catabolic process, in Testis (PMID 26854921)
- the compound results in increased lipid catabolic process, in Liver (PMID 28025108)
- the compound results in increased lipid catabolic process, in Pancreas, Cell Line (PMID 28115068)
- Ethanol promotes the reaction [the compound results in increased lipid catabolic process], in Pancreas, Cell Line (PMID 28115068)
- Grape Seed Extract inhibits the reaction [the compound results in increased lipid catabolic process], in Testis (PMID 26854921)
- PQQ Cofactor inhibits the reaction [the compound results in increased lipid catabolic process], in Pancreas, Cell Line (PMID 28115068)
- 4,6-dimorpholino-N-(4-nitrophenyl)-1,3,5-triazin-2-amine inhibits the reaction [the compound results in increased lipid oxidation], in Hepatocytes, Cell Line (PMID 35460826)
- 4,6-dimorpholino-N-(4-nitrophenyl)-1,3,5-triazin-2-amine inhibits the reaction [[the compound results in increased lipid oxidation] which results in increased abundance of Malondialdehyde], in Hepatocytes, Cell Line (PMID 35460826)
- the compound affects lipid oxidation, in Testis (PMID 36198370)
- [the compound affects lipid oxidation] which results in increased abundance of Malondialdehyde, in Testis (PMID 36198370)
- the compound results in increased lipid oxidation, in Testis (PMID 25882133, 29328408, 32050098)
- the compound results in increased lipid oxidation, in Hepatocytes, Cell Line (PMID 35460826)
- [the compound results in increased lipid oxidation] which results in increased abundance of Malondialdehyde, in Testis (PMID 25882133, 29328408, 32050098)
- [the compound results in increased lipid oxidation] which results in increased abundance of Malondialdehyde, in Hepatocytes, Cell Line (PMID 35460826)
- Genistein inhibits the reaction [[the compound results in increased lipid oxidation] which results in increased abundance of Malondialdehyde], in Testis (PMID 29328408)
- Hesperidin inhibits the reaction [the compound results in increased lipid oxidation], in Testis (PMID 32050098)
- Hesperidin inhibits the reaction [[the compound results in increased lipid oxidation] which results in increased abundance of Malondialdehyde], in Testis (PMID 32050098)
- Quercetin inhibits the reaction [[the compound results in increased lipid oxidation] which results in increased abundance of Malondialdehyde], in Testis (PMID 25882133)
- taxifolin inhibits the reaction [[the compound affects lipid oxidation] which results in increased abundance of Malondialdehyde], in Testis (PMID 36198370)
- Verapamil inhibits the reaction [the compound results in increased lipid oxidation], in Hepatocytes, Cell Line (PMID 35460826)
- Verapamil inhibits the reaction [[the compound results in increased lipid oxidation] which results in increased abundance of Malondialdehyde], in Hepatocytes, Cell Line (PMID 35460826)
- [the compound co-treated with Oxygen] results in decreased lung development, in Pulmonary Alveoli (PMID 28576411)
- the compound affects male gonad development, in Testis (PMID 29328408)
- Genistein affects the reaction [the compound affects male gonad development], in Testis (PMID 29328408)
- [Genistein co-treated with the compound] affects male gonad development, in Epididymis (PMID 23959011)
- the compound results in decreased maternal behavior (PMID 34576011)
- the compound results in decreased mating behavior, in Uterus (PMID 36435455)
- the compound results in decreased memory, in Brain (PMID 37061009)
- the compound affects mitochondrion organization, in Pancreas, Mitochondria (PMID 21673306)
- the compound results in decreased mitochondrion organization, in Testis (PMID 30320191)
- [bisphenol A co-treated with the compound co-treated with Diethylnitrosamine] affects mitotic cell cycle, in Lung, Epithelial Cells (PMID 36608567)
- [the compound co-treated with Diethylnitrosamine] affects mitotic cell cycle, in Lung, Epithelial Cells (PMID 36608567)
- the compound affects necrotic cell death, in Hepatocytes (PMID 28054989)
- the compound results in increased necrotic cell death, in Seminiferous Tubules, Spermatogonia (PMID 25882133)
- Quercetin inhibits the reaction [the compound results in increased necrotic cell death], in Seminiferous Tubules, Spermatogonia (PMID 25882133)
- the compound results in increased negative regulation of autophagosome assembly, in Hippocampus, Neurons, Autophagosomes (PMID 35254616)
- the compound results in increased negative regulation of catalase activity, in Blood, Serum (PMID 33649816)
- the compound results in increased negative regulation of cell population proliferation, in Brain (PMID 35841924)
- the compound results in increased negative regulation of cell population proliferation, in Heart, Myocytes, Cardiac, Cell Line (PMID 35716406)
- NRG1 protein inhibits the reaction [the compound results in increased negative regulation of cell population proliferation], in Heart, Myocytes, Cardiac, Cell Line (PMID 35716406)
- RTKI cpd inhibits the reaction [NRG1 protein inhibits the reaction [the compound results in increased negative regulation of cell population proliferation]], in Heart, Myocytes, Cardiac, Cell Line (PMID 35716406)
- Zinc inhibits the reaction [the compound results in increased negative regulation of cell population proliferation], in Brain (PMID 35841924)
- the compound results in increased negative regulation of cell size, in Testis, Leydig Cells (PMID 29325824)
- [the compound co-treated with Dietary Fats] results in increased negative regulation of cholesterol biosynthetic process, in Liver (PMID 31732953)
- [the compound co-treated with Dietary Fats] results in increased negative regulation of cholesterol biosynthetic process, in Liver, Adipose Tissue (PMID 31262386)
- the compound results in increased negative regulation of corticosterone secretion, in Blood, Serum (PMID 34864161)
- the compound results in increased negative regulation of dehydroepiandrosterone secretion, in Blood, Serum (PMID 30523571)
- lead acetate inhibits the reaction [the compound results in increased negative regulation of dehydroepiandrosterone secretion], in Blood, Serum (PMID 30523571)
- the compound results in increased negative regulation of epithelial to mesenchymal transition, in Penis (PMID 31726466)
- TGFB1 inhibits the reaction [the compound results in increased negative regulation of epithelial to mesenchymal transition], in Penis (PMID 31726466)
- [Ascorbic Acid co-treated with Vitamin E] inhibits the reaction [the compound results in decreased negative regulation of establishment of Sertoli cell barrier], in Testis (PMID 29940330)
- the compound results in increased negative regulation of establishment of Sertoli cell barrier, in Testis (PMID 29940330)
- Acetylcysteine inhibits the reaction [the compound results in increased negative regulation of estradiol secretion], in Ovary, Granulosa Cells, Cells, Cultured (PMID 31160972)
- the compound results in increased negative regulation of estradiol secretion, in Blood, Serum (PMID 32533902, 34015638)
- the compound results in increased negative regulation of estradiol secretion, in Ovary, Granulosa Cells, Cells, Cultured (PMID 31160972)
- [the compound results in increased negative regulation of estradiol secretion] which results in decreased abundance of Estradiol, in Uterus (PMID 36435455)
- the compound results in increased negative regulation of glucose import, in Liver (PMID 30597186)
- the compound results in increased negative regulation of glutathione biosynthetic process, in Testis, Seminiferous Tubules (PMID 37979351)
- the compound results in increased negative regulation of glutathione biosynthetic process, in Brain, Hippocampus (PMID 30523571)
- 4,6-dimorpholino-N-(4-nitrophenyl)-1,3,5-triazin-2-amine inhibits the reaction [the compound results in increased negative regulation of glutathione peroxidase activity], in Hepatocytes, Cell Line (PMID 35460826)
- the compound results in increased negative regulation of glutathione peroxidase activity, in Testis (PMID 30755103, 32050098, 32710958)
- the compound results in increased negative regulation of glutathione peroxidase activity, in Hepatocytes, Cell Line (PMID 35460826)
- Hesperidin inhibits the reaction [the compound results in increased negative regulation of glutathione peroxidase activity], in Testis (PMID 32050098)
- Verapamil inhibits the reaction [the compound results in increased negative regulation of glutathione peroxidase activity], in Hepatocytes, Cell Line (PMID 35460826)
- the compound results in increased negative regulation of glycogen (starch) synthase activity, in Liver (PMID 30565266)
- [the compound co-treated with Dietary Fats] results in increased negative regulation of high-density lipoprotein particle clearance, in Blood, Serum (PMID 31262386)
- the compound results in increased negative regulation of high-density lipoprotein particle clearance, in Blood, Serum (PMID 30550969, 35970509)
- the compound results in increased negative regulation of high-density lipoprotein particle clearance, in Adipose Tissue (PMID 31732953)
- the compound results in increased negative regulation of lipid metabolic process, in Adipose Tissue (PMID 30550969)
- [the compound co-treated with Dietary Fats] results in increased negative regulation of low-density lipoprotein particle clearance, in Adipose Tissue (PMID 31732953)
- [the compound co-treated with Dietary Fats] results in increased negative regulation of low-density lipoprotein particle clearance, in Blood, Serum (PMID 31262386)
- the compound results in increased negative regulation of low-density lipoprotein particle clearance, in Blood, Serum (PMID 30550969)
- the compound results in increased negative regulation of luteinizing hormone secretion, in Blood, Serum (PMID 34015638)
- the compound results in increased negative regulation of male gonad development, in Testis, Seminiferous Tubules (PMID 37979351)
- the compound results in increased negative regulation of organ growth, in Testis (PMID 29325824, 30090590, 32050098)
- Hesperidin inhibits the reaction [the compound results in increased negative regulation of organ growth], in Testis (PMID 32050098)
- the compound results in increased negative regulation of phosphatidylinositol 3-kinase signaling, in Testis (PMID 32710958)
- [the compound results in increased negative regulation of progesterone biosynthetic process] which results in decreased abundance of Progesterone, in Uterus (PMID 36435455)
- Acetylcysteine inhibits the reaction [the compound results in increased negative regulation of progesterone secretion], in Ovary, Granulosa Cells, Cells, Cultured (PMID 31160972)
- the compound results in increased negative regulation of progesterone secretion, in Serum (PMID 29777495)
- the compound results in increased negative regulation of progesterone secretion, in Ovary, Granulosa Cells, Cells, Cultured (PMID 31160972)
- Plant Extracts inhibits the reaction [the compound results in increased negative regulation of progesterone secretion], in Serum (PMID 29777495)
- 4,6-dimorpholino-N-(4-nitrophenyl)-1,3,5-triazin-2-amine inhibits the reaction [the compound results in increased negative regulation of protein kinase B signaling], in Hepatocytes, Cell Line (PMID 35460826)
- the compound results in increased negative regulation of protein kinase B signaling, in Liver (PMID 35460826)
- the compound results in increased negative regulation of protein kinase B signaling, in Hepatocytes, Cell Line (PMID 35460826)
- the compound results in increased negative regulation of protein kinase B signaling, in Testis (PMID 32710958)
- Verapamil inhibits the reaction [the compound results in increased negative regulation of protein kinase B signaling], in Liver (PMID 35460826)
- Verapamil inhibits the reaction [the compound results in increased negative regulation of protein kinase B signaling], in Hepatocytes, Cell Line (PMID 35460826)
- the compound results in increased negative regulation of sarcomere organization, in Heart, Myocytes, Cardiac, Cell Line (PMID 35716406)
- 4,6-dimorpholino-N-(4-nitrophenyl)-1,3,5-triazin-2-amine inhibits the reaction [the compound results in increased negative regulation of superoxide dismutase activity], in Hepatocytes, Cell Line (PMID 35460826)
- [Dibutyl Phthalate co-treated with bisphenol A co-treated with the compound] results in increased negative regulation of superoxide dismutase activity, in Testis (PMID 33348264)
- the compound results in increased negative regulation of superoxide dismutase activity, in Testis (PMID 30755103, 32050098, 32710958)
- the compound results in increased negative regulation of superoxide dismutase activity, in Hepatocytes, Cell Line (PMID 35460826)
- the compound results in increased negative regulation of superoxide dismutase activity, in Blood, Serum (PMID 33649816)
- Hesperidin inhibits the reaction [the compound results in increased negative regulation of superoxide dismutase activity], in Testis (PMID 32050098)
- Verapamil inhibits the reaction [the compound results in increased negative regulation of superoxide dismutase activity], in Hepatocytes, Cell Line (PMID 35460826)
- the compound results in increased negative regulation of testosterone biosynthetic process, in Testis (PMID 29325824, 31923814)
- [[diisobutyl phthalate co-treated with Dibutyl Phthalate co-treated with butylbenzyl phthalate co-treated with the compound co-treated with diisononyl phthalate] results in increased negative regulation of testosterone biosynthetic process] which results in decreased abundance of Testosterone, in Embryo, Mammalian, Testis (PMID 37788136)
- the compound results in increased negative regulation of testosterone secretion, in Serum (PMID 29777495, 32050098)
- the compound results in increased negative regulation of testosterone secretion, in Blood, Serum (PMID 30523571, 32533902, 32710958)
- Hesperidin inhibits the reaction [the compound results in increased negative regulation of testosterone secretion], in Serum (PMID 32050098)
- Plant Extracts inhibits the reaction [the compound results in increased negative regulation of testosterone secretion], in Serum (PMID 29777495)
- bisphenol A promotes the reaction [the compound results in increased negative regulation of thyroid hormone generation], in Blood, Serum (PMID 32681327)
- [the compound co-treated with bisphenol A] results in increased negative regulation of thyroid hormone generation, in Blood, Serum (PMID 32681327)

Compound: Diethylhexyl Phthalate (MeSH D004051)
